EC 3.4.24.87: ADAMTS13 endopeptidase (BRENDA) (part 7 of 10)
Reaction: The enzyme cleaves the von Willebrand factor at bond Tyr842-/-Met843 within the A2 domain
Variants in Homo sapiens: delQ1624-R1641 (mutation minimally affects the rate of cleavage) [Gao 2008]; N146Q (decreased secretion and von Willebrand factor cleaving activity) [Zhou 2009]; N552Q (decreased secretion) [Zhou 2009]; N828Q (decreased secretion and von Willebrand factor cleaving activity) [Zhou 2009]; replacement of signal sequence and prosequence with the mouse Nid1 signal sequence dramatically increases the secretion of ADAMTS13-DTCS into the medium [Akiyama 2009a]; P475S (the common naturally occuring polymorphsim is not involved in ADAMTS13 inhibition in malaria patients) [de Mast 2009]; D187A (site-directed mutagenesis of a Ca2+ binding site residue, the kinetic dissociation constant of ADAMTS13 for Ca2+ is dramatically reduced compared to the wild-type enzyme, Vmax of the mutant is also reduced by 75%, and Kcat/Km 13fold, compared to the wild-type) [Gardner 2009]; E184A (site-directed mutagenesis of a Ca2+ binding site residue, the kinetic dissociation constant of ADAMTS13 for Ca2+ is dramatically reduced compared to the wild-type enzyme) [Gardner 2009]; E212A (site-directed mutagenesis of a Ca2+ binding site residue, the kinetic dissociation constant of ADAMTS13 for Ca2+ is dramatically reduced compared to the wild-type enzyme, Vmax of the mutant is also reduced by 75% compared to the wild-type) [Gardner 2009]; construction of disintegrin domain mutants by site-directed mutagenesis, that exhibit dramatically reduced activity toward the von Willebrand factor fragment VWF115, comprising amino acid residues 1554-1668 of von Willebrand factor. The isolated metalloprotease domain of ADAMTS13 alone is ineffective in cleaving, but if the various noncatalytic domains are incrementally added back, proteolytic activity is gradually restored [Zheng 2009]; D330A (site-directed mutagenesis, the mutant shows activity similar to the wild-type enzyme) [de Groot 2009]; D340A (site-directed mutagenesis, the mutant shows slightly reduced activity compared to the wild-type enzyme) [de Groot 2009]; D343A (site-directed mutagenesis, the mutant shows slightly reduced activity compared to the wild-type enzyme) [de Groot 2009]; L350G (site-directed mutagenesis, the mutant shows highly reduced activity compared to the wild-type enzyme) [de Groot 2009]; L351G (site-directed mutagenesis, the mutant shows slightly reduced activity compared to the wild-type enzyme) [de Groot 2009]; construction of truncated DAMTS13 mutants MP-Dis and MP, which have a molecular weight of 30 kDa and 40 kDa, respectively [de Groot 2009]
Variants in Homo sapiens: Q333A (site-directed mutagenesis, the mutant shows activity similar to the wild-type enzyme) [de Groot 2009]; R349A (site-directed mutagenesis, the mutant shows highly reduced activity compared to the wild-type enzyme, the mutant enzyme shows increased activity with the mutant D1614A von Willebrand factor115 substrate compared to the wild-type enzyme) [de Groot 2009]; V352G (site-directed mutagenesis, the mutant shows reduced activity compared to the wild-type enzyme) [de Groot 2009]; construction of ADAMTS13 truncated mutants, MDTCS and del(TSP5-CUB), and analysis of their binding with different C-terminal domain VWF fragments, overview [Zanardelli 2009]; S119A (site-directed mutagensis, mutant S119A has properties similar to natural mutant S119F) [Feys 2009]; S119F (a naturally occuring mutation in the ADAMTS13 metalloprotease domain that leads to distorted kinetics and to the loss of the H-bond with conserved residue W262, the mutation is involved in development of hereditary thrombotic thrombocytopenic purpura due to reduced ADAMTS13 activity, overview. Secreted S119F is active toward multimeric von Willebrand factor and FRETSVWF73 but with abnormal kinetics. The mutant is expressed normally, but shows markedly impaired secretion) [Feys 2009]; S119F/Q448E (naturally occuring mutation in the ADAMTS13 metalloprotease domain. The mutant is expressed normally, but shows markedly impaired secretion) [Feys 2009]; E663A (site-directed mutagenesis) [Pos 2010]; E664A (site-directed mutagenesis) [Pos 2010]; G662A (site-directed mutagenesis) [Pos 2010]; R659A (site-directed mutagenesis) [Pos 2010]; R660A (site-directed mutagenesis) [Pos 2010]; R660A/Y661A (site-directed mutagenesis) [Pos 2010]; R660A/Y661A/Y665A (site-directed mutagenesis, the ADAMTS13 variant, i.e. ADAMTS13-RYY, shows a 12fold reduced catalytic efficiency arising from over 25fold reduced substrate binding) [Pos 2010]; R660A/Y665A (site-directed mutagenesis) [Pos 2010]; Y658A (site-directed mutagenesis) [Pos 2010]; Y661A (site-directed mutagenesis) [Pos 2010]; Y661A/Y665A (site-directed mutagenesis) [Pos 2010]; Y665A (site-directed mutagenesis) [Pos 2010]; E663A (site-directed mutagenesis, the mutant shows activity similar to the wild-type enzyme with substrate VWF73 peptide) [Jin 2010]; E664A (site-directed mutagenesis, the mutant shows activity similar to the wild-type enzyme with substrate VWF73 peptide) [Jin 2010]; G662A (site-directed mutagenesis, the mutant shows activity similar to the wild-type enzyme with substrate VWF73 peptide) [Jin 2010]
Variants in Homo sapiens: deletion of amino acid residues Arg659-Glu664 from the ADAMTS13 spacer domain by site-directed mutagenesis results in dramatically reduced proteolytic activity toward von Willebrand factor73 peptides, guanidine-HCl denatured von Willebrand factor, and native von Willebrand factor under fluid shear stress, as well as ultralarge von Willebrand factor on endothelial cells [Jin 2010]; R659A (site-directed mutagenesis, the mutant shows altered activity compared to the wild-type enzyme with substrate VWF73 peptide) [Jin 2010]; R660A (site-directed mutagenesis, the mutant shows altered activity compared to the wild-type enzyme with substrate VWF73 peptide) [Jin 2010]; Y661A (site-directed mutagenesis, the mutant shows altered activity compared to the wild-type enzyme with substrate VWF73 peptide) [Jin 2010]; ability of systemically administered adenovirus encoding human ADAMTS13 to restore the deficient protein in the circulation of Adamts13-/- mice, derived from B/129 wild-type mice. Injection of the adenovirus efficiently transduces the liver, kidney, lung, heart and spleen, resulting in the secretion of ADAMTS13 into plasma, especially from lung and liver, not from brain, overview [Trionfini 2009]; C977W (deletion of 6 nucleotides GTGCCC at position 2930-2935, i.e. c.2930_2935del GTGCCC, in exon 23, leading to the replacement of Cys977 residue by a Trp) [Palla 2009]; identification of a deletion of two amino acids Ala978 and Arg979, i.e. p.C977W+p.A978_R979del, in the TSP1-6 repeat domain of ADAMTS13 in a family with inherited thrombotic thrombocytopenic purpura. Three common ADAMTS13 intragenic SNPs p.R7W, p.Q448E and p.P618A are also identified in heterozygous state in paternal alleles (I:2) and also in II:5 and II:8. [Palla 2009]; P618A (naturally occuring mutation of ADAMTS13 involved in inherited thrombotic thrombocytopenic purpura) [Palla 2009]; Q448E (naturally occuring mutation of ADAMTS13 involved in inherited thrombotic thrombocytopenic purpura) [Palla 2009]; R7W (naturally occuring mutation of ADAMTS13 involved in inherited thrombotic thrombocytopenic purpura) [Palla 2009]; A1033T (naturally occuring mutation of ADAMTS13) [Lotta 2010]; A250V (naturally occuring mutation of ADAMTS13) [Lotta 2010]; A596V (naturally occuring mutation of ADAMTS13) [Lotta 2010]; A606P (naturally occuring mutation of ADAMTS13) [Lotta 2010]; A732V (naturally occuring mutation of ADAMTS13) [Lotta 2010]; A900V (naturally occuring mutation of ADAMTS13) [Lotta 2010]
Variants in Homo sapiens: C1024G (naturally occuring mutation of ADAMTS13) [Lotta 2010]; C1213Y (naturally occuring mutation of ADAMTS13) [Lotta 2010]; C311Y (naturally occuring mutation of ADAMTS13) [Lotta 2010]; C347S (naturally occuring mutation of ADAMTS13) [Lotta 2010]; C508Y (naturally occuring mutation of ADAMTS13) [Lotta 2010]; C758R (naturally occuring mutation of ADAMTS13) [Lotta 2010]; C908S (naturally occuring mutation of ADAMTS13) [Lotta 2010]; C908Y (naturally occuring mutation of ADAMTS13) [Lotta 2010]; C951G (naturally occuring mutation of ADAMTS13) [Lotta 2010]; D235H (naturally occuring mutation of ADAMTS13) [Lotta 2010]; E627X (naturally occuring mutation of ADAMTS13) [Lotta 2010]; E634K (naturally occuring mutation of ADAMTS13) [Lotta 2010]; E740K (naturally occuring mutation of ADAMTS13) [Lotta 2010]; G1239V (naturally occuring mutation of ADAMTS13) [Lotta 2010]; G525D (naturally occuring mutation of ADAMTS13) [Lotta 2010]; G982R (naturally occuring mutation of ADAMTS13) [Lotta 2010]; H234Q (naturally occuring mutation of ADAMTS13) [Lotta 2010]; H96D (naturally occuring mutation of ADAMTS13) [Lotta 2010]; I1217T (naturally occuring mutation of ADAMTS13) [Lotta 2010]; I178T (naturally occuring mutation of ADAMTS13) [Lotta 2010]; I673F (naturally occuring mutation of ADAMTS13) [Lotta 2010]; I79M (naturally occuring mutation of ADAMTS13) [Lotta 2010]; L232Q (naturally occuring mutation of ADAMTS13) [Lotta 2010]; analysis of ADAMTS13 mutations and polymorphisms in congenital thrombotic thrombocytopenic purpura, wide spectrum of clinical phenotype in congenital thrombotic thrombocytopenic purpura, overview [Lotta 2010]; P353L (naturally occuring mutation of ADAMTS13) [Lotta 2010]; P457L (naturally occuring mutation of ADAMTS13) [Lotta 2010]; P475S (naturally occuring mutation of ADAMTS13) [Lotta 2010]; P618A (naturally occuring mutation of ADAMTS13) [Lotta 2010]; P671L (naturally occuring mutation of ADAMTS13) [Lotta 2010]; Q1302X (naturally occuring mutation of ADAMTS13) [Lotta 2010]; Q448E (naturally occuring mutation of ADAMTS13) [Lotta 2010]; Q449X (naturally occuring mutation of ADAMTS13) [Lotta 2010]; Q44X (naturally occuring mutation of ADAMTS13) [Lotta 2010]; Q456H (naturally occuring mutation of ADAMTS13) [Lotta 2010]; Q929X (naturally occuring mutation of ADAMTS13) [Lotta 2010]; R102C (naturally occuring mutation of ADAMTS13) [Lotta 2010]; R1034X (naturally occuring mutation of ADAMTS13) [Lotta 2010]; R1060W (naturally occuring mutation of ADAMTS13) [Lotta 2010]
Variants in Homo sapiens: R1096H (naturally occuring mutation of ADAMTS13) [Lotta 2010]; R1123C (naturally occuring mutation of ADAMTS13) [Lotta 2010]; R1206X (naturally occuring mutation of ADAMTS13) [Lotta 2010]; R1219W (naturally occuring mutation of ADAMTS13) [Lotta 2010]; R1336W (naturally occuring mutation of ADAMTS13) [Lotta 2010]; R193W (naturally occuring mutation of ADAMTS13) [Lotta 2010]; R268P (naturally occuring mutation of ADAMTS13) [Lotta 2010]; R349C (naturally occuring mutation of ADAMTS13) [Lotta 2010]; R398H (naturally occuring mutation of ADAMTS13) [Lotta 2010]; R484K (naturally occuring mutation of ADAMTS13) [Lotta 2010]; R507Q (naturally occuring mutation of ADAMTS13) [Lotta 2010]; R528G (naturally occuring mutation of ADAMTS13) [Lotta 2010]; R625H (naturally occuring mutation of ADAMTS13) [Lotta 2010]; R692C (naturally occuring mutation of ADAMTS13) [Lotta 2010]; R7W (naturally occuring mutation of ADAMTS13) [Lotta 2010]; R910X (naturally occuring mutation of ADAMTS13) [Lotta 2010]; S119F (naturally occuring mutation of ADAMTS13) [Lotta 2010]; S203P (naturally occuring mutation of ADAMTS13) [Lotta 2010]; S263C (naturally occuring mutation of ADAMTS13) [Lotta 2010]; S903L (naturally occuring mutation of ADAMTS13) [Lotta 2010]; T1226I (naturally occuring mutation of ADAMTS13) [Lotta 2010]; T196I (naturally occuring mutation of ADAMTS13) [Lotta 2010]; T339R (naturally occuring mutation of ADAMTS13) [Lotta 2010]; V604I (naturally occuring mutation of ADAMTS13) [Lotta 2010]; V832M (naturally occuring mutation of ADAMTS13) [Lotta 2010]; V88M (naturally occuring mutation of ADAMTS13) [Lotta 2010]; W1016X (naturally occuring mutation of ADAMTS13) [Lotta 2010]; W1245X (naturally occuring mutation of ADAMTS13) [Lotta 2010]; W390C (naturally occuring mutation of ADAMTS13) [Lotta 2010]; W390X (naturally occuring mutation of ADAMTS13) [Lotta 2010]; Y304C (naturally occuring mutation of ADAMTS13) [Lotta 2010]; construction of a self-inactivating lentiviral vector encoding human full-length ADAMTS13 and a variant truncated after the spacer domain, MDTCS. In utero gene transfer of lentiviral vector encoding ADAMTS13 genes by injection at embryonic days 8 and 14 resulting in detectable plasma proteolytic activity. The mice expressing ADAMTS13 and MDTCS exhibit reduced sizes of von Willebrand factor compared to the Adamts13-/- mice, they show increased survival rates and functional enzyme activity in plasma, overview. The expressed human ADAMTS13 and MDTCS offer systemic protection against arterial thrombosis [Niiya 2009]
Variants in Homo sapiens: P475S (the ADAMTS13 mutant shows similar expression but reduced activity compared to the wild-type enzyme, and minimal von Willebrand factor-induced changes in conformation) [Sauna 2009]; generation of structure-based mutants of ADAMTS13-MDTCS residues 75685 fragment. The MDTCS domains are conserved among ADAMTS family proteins [Akiyama 2009b]; A900V (naturally occuring C2699T polymorphism in patients with coronary artery disease and preserved left ventricular function) [Schettert 2010]; P618A (naturally occuring C1852G polymorphism in patients with coronary artery disease and preserved left ventricular function) [Schettert 2010]; Q448E (naturally occuring C1342G polymorphism in patients with coronary artery disease and preserved left ventricular function) [Schettert 2010]; D187A (the mutant shows 10fold reduced catalytic efficiency against von Willebrand factor 115 compared to the wild type enzyme) [de Groot 2010]; D252N (the ADAMTS13 VR2 single-point mutant is secreted as the wild type enzyme) [de Groot 2010]; E184A (the mutant exhibits wild type activity) [de Groot 2010]; E184A/L185A/D187A/R190A (the proteolytic function of the mutant is severely affected) [de Groot 2010]; E184A/L185A/D187A/R190A/Q191A/V192N/R193A (the mutant has abolished activity against von Willebrand factor 115) [de Groot 2010]; L185A (the mutant exhibits wild type activity) [de Groot 2010]; L218A (the ADAMTS13 VR2 single-point mutant is secreted poorly) [de Groot 2010]; Q191A (the mutant exhibits wild type activity) [de Groot 2010]; Q197A (the mutant exhibits wild type activity) [de Groot 2010]; R190A (the mutant shows 2fold reduced catalytic efficiency against von Willebrand factor 115 compared to the wild type enzyme) [de Groot 2010]; R193A (the mutant shows 4fold reduced catalytic efficiency against von Willebrand factor 115 compared to the wild type enzyme) [de Groot 2010]; R257A (the ADAMTS13 VR2 single-point mutant is secreted as the wild type enzyme) [de Groot 2010]; S251A (the ADAMTS13 VR2 single-point mutant is secreted poorly) [de Groot 2010]; T196A (the mutant exhibits wild type activity) [de Groot 2010]; T260A (the ADAMTS13 VR2 single-point mutant is secreted as the wild type enzyme) [de Groot 2010]; V192N (the mutant exhibits wild type activity) [de Groot 2010]; D187H (mutation identified in a patient with pregnancy-onset thrombotic thrombocytopenic purpura. Mutation is located in the high affinity Ca2+-binding site in the metalloprotease domain of ADAMTS13. The homozygous mutation down-regulates ADAMTS13 activity in vitro. Impaired proteolytic activity is linked to unstable Ca2+ binding. In addition, the D187H mutation affects protein secretion in vitro) [De Cock 2015]
Variants in Homo sapiens: R568K/F592Y/R660K/Y661F/Y665F (gain-of-function ADAMTS13 spacer domain variant, about 2.5fold more active than wild-type ADAMTS13, but cannot be further activated by anti-CUB monoclonal antibody or von Willebrand factor D4CK and is unable to bind or to be inhibited by the CUB1-2 domains) [South 2014]; W390A (the mutant has impaired binding affinity to its substrate von Willebrand factor. The mutation retards the enzyme's secretion, leading to its deposition in endoplasmic reticulum. Compared with the wild type enzyme, the mutant also has a decreased cleavage activity for multimeric von Willebrand factor under both static and shear stress conditions) [Ling 2018]; 568K/F592Y/R660K/Y661F/Y665F (the mutant shows enhanced proteolytic activity compared to the wild type enzyme) [South 2017]
Subunits in Homo sapiens: structure [Chung 2002]; monomer (1 x 300000, nonreducing SDS-PAGE) [Furlan 1996]; monomer (1 * 150000, SDS-PAGE) [Fujikawa 2001]; x * 200000-230000, SDS-PAGE [Kokame 2002]; x * 45000, recombinant His-tagged ADAMTS13 ancillary domains, ADAMTS13-DTCS, SDS-PAGE [Akiyama 2009a]; ADAMTS13 is a multi-domain enzyme. In addition to the N-terminal metalloproteinase domain, the ancillary domains, including a disintegrin-like domain, a thrombospondin-1 type 1 repeat, a Cys-rich domain and a spacer domain, are required for von Willebrand factor recognition and cleavage [Akiyama 2009a]; monomer (ADAMTS13 is a multidomain glycoprotein. It consists of numerous domains including a metalloprotease domain, a disintegrin domain, first thrombospondin type 1 repeat, i.e. TSP1, a cysteine-rich domain, and a spacer domain, schematic domain structure model of ADAMTS13, overview) [Zheng 2009]; x * 190000, recombinant wild-type enzyme, SDS-PAGE [de Groot 2009]; epitope mapping of anti-ADAMTS13 immunoglobulin G from patients with thrombotic thrombocytopenic purpura and sequence alignment of the ADAMTS13 spacer domains of human, mouse, and zebrafish [Jin 2010]; the metalloprotease domain is required for activity but not sufficient, the spacer domain is indispensable for activity, and the Cys-rich domain is also involved in activity. Also an intracellular disulfide bond is essential for catalytic activity. ADAMTS13 multidomain structure, overview [Claus 2010]; the multidomain ADAMTS13 contains the metalloprotease, the disintegrin, the TSP1-1, the cysteine-rich, the spacer, the TSP1-2, TSP1-3, TSP1-5, TSP1-6, TSP1-7, TSP1-8, CUB-1, and CUB-2 domains [Lotta 2010]; x * 150000, SDS-PAGE, x * 190000, non-reducing PAGE [Manea 2010]; ADAMTS13 protease consists of a signal peptide, a short propeptide, the metalloprotease domain, a disintegrin-like domain, a thrombospondin-1 repeat, a Cys-rich domain, a spacer domain, seven additional thrombospondin-1 repeats, and two CUB domains [Manea 2010]; ADAMTS13 is a multidomain protein [Sauna 2009]; ADAMTS13-DTCS, residues 287-685, an exosite-containing ADAMTS13 fragment, structures reveal folding similarities between the disintegrin-like domain and the N-terminal portion of the cysteine-rich domain. The spacer domain forms a globular functional unit with a 10-stranded-sandwich fold that has multiple interaction sites with the cysteine-rich domain. The MDTCS domains are conserved among ADAMTS family proteins [Akiyama 2009b]; x * 180000, SDS-PAGE [Crawley 2011]
Subunits in Homo sapiens: x * 190000, SDS-PAGE [Hiura 2010, Ling 2018]; x * 200000, SDS-PAGE [Garland 2017]; x * 190000, full-length enzyme, SDS-PAGE [Clark 2018]
Molecular weight in Homo sapiens: 300000 Da (gel filtration) [Furlan 1996]; 150000 Da (1 * 150000, SDS-PAGE) [Fujikawa 2001]; 150000-190000 Da (gel filtration) [Fujikawa 2001]; 150000 Da (full-length form, SDS-PAGE) [Soejima 2006]; 170000 Da (about 170000 Da, full-length enzyme, SDS-PAGE) [De Cristofaro 2006]; 170000 Da (SDS-PAGE) [Turner 2006]; 45000 Da (x * 45000, recombinant His-tagged ADAMTS13 ancillary domains, ADAMTS13-DTCS, SDS-PAGE) [Akiyama 2009a]; 190000 Da (x * 190000, recombinant wild-type enzyme, SDS-PAGE) [de Groot 2009]; 150000 Da (x * 150000, SDS-PAGE, x * 190000, non-reducing PAGE) [Manea 2010]; 190000 Da (x * 150000, SDS-PAGE, x * 190000, non-reducing PAGE) [Manea 2010]; 180000 Da (x * 180000, SDS-PAGE) [Crawley 2011]; 190000 Da (x * 190000, SDS-PAGE) [Hiura 2010]
pH optimum in Homo sapiens: 8 (assay at) [Plaimauer 2002, Soejima 2003, Bowen 2003, Fujikawa 2001, Majerus 2003, Varadi 2009]; 8-9 [Dong 2002]; no activity at neutral pH at low salt concentration [Furlan 1996]; 8 (in presence of Ba2+) [Furlan 1996]; 9-10 (in presence of Ca2+) [Furlan 1996]; 7.8 (assay at) [Gardner 2009, de Groot 2009, Zanardelli 2009, Pos 2010]; 7.5 (assay at) [Raife 2009, Lancellotti 2010, Vomund 2009]; 7.4 (assay at) [Turner 2009, McGrath 2010, Chen 2010, Akiyama 2009b, Desch 2015]; 6 (peptide substrates) [Jin 2010]; 7.5-8 (multimeric substrate) [Jin 2010]; 8.15 (assay at) [Wu 2010]
Temperature optimum in Homo sapiens: 37 °C (assay at) [Plaimauer 2002, Soejima 2003, Bowen 2003, Furlan 1996, Fujikawa 2001, Gardner 2009, de Groot 2009, Raife 2009, Zanardelli 2009, Turner 2009, Pos 2010, Jin 2010, McGrath 2010, Chen 2010, Vomund 2009, Varadi 2009, Larkin 2009]; 22 °C (room temperature, assay at) [Majerus 2003]; 25 °C (assay at) [Lancellotti 2010]
pI in Homo sapiens: 5.1-5.5 (purified blood plasma ADAMTS13, isoelectric focusing) [Hiura 2010]
pH stability in Homo sapiens: 6.1-8.8 (the activity of purified pADAMTS13 is stable and relatively constant at pH ranges between pH 6.1 and 8.8 for 18 h storage at 4°C. However, ADAMTS13 activity is almost totally lost below pH 3.1) [Hiura 2010]
Thermal stability in Homo sapiens: 22 °C (stable for several days during purification at room temperature) [Furlan 1996]; 25-37 °C (the enzyme is stable at room temperature for up to 24 h irrespective of the presence of citrate (0.38% (w/v)). However, at 37°C, citrate causes a time-dependent activity decrease) [Rottensteiner 2019]
Stability in Homo sapiens: ADAMTS-13 is highly stable in plasma that is stored frozen at -80°C [Perutelli 2005b]; no enzyme activity decrease is seen in heparinized plasma, but the addition of citrate causes enzyme instability at 37°C [Rottensteiner 2019]
Crystal structure in Homo sapiens: recombinant His-tagged ADAMTS13 ancillary domains, residues 287-685, sitting-drop vapour-diffusion method, mixing of 100 nl protein solution, containing about 20 mg/ml protein, with an equal amount of reservoir solution, containing 26% w/v PEG 1500, 100 mM MES, pH 6.0, equilibration against 0.1 ml of reservoir solution, at 20°C, for 24 h, crystals are soaked in a solution containing 20% glycerol, 26% PEG 1500, 100 mM MES, pH 6.0, for cryoprotection, X-ray diffraction structure determination and analysis at 2.6-2.8 A resolution, labeling with heavy-atom derivatives [Akiyama 2009a]; purified recombinant detagged ADAMTS13-DTCS, residues 287-685, an non-catalytic von Willebrand factor-exosite-containing ADAMTS13 fragment, sitting drop vapor diffusion method, mixing of 500 nl of protein solution and 500 nl reservoir solution containing 26% w/v PEG1500, 100 mM MES, pH 6.0, supplemented with 200 nl of 40% w/w pentaerythritol ethoxylate, equilibration for several days at 20°C. Os-derivative crystals by soaking native crystals in reservoir solution supplemented with 1 mM OsCl3 and 20% glycerol for several hours, X-ray diffraction structure determination and analysis at 2.6 A and 2.8 A resolution resulting in two crystal structures [Akiyama 2009b]; in electron microscopy, wild-type ADAMTS13 adopts a closed conformation, gain-of-function mutant R568K/F592Y/R660K/Y661F/Y665F shows a more open conformation [South 2014]

References:
[Chung 2002] Chung, D.W.; Fujikawa, K. Processing of von Willebrand Factor by ADAMTS-13 (2002), Biochemistry, 41, 11065-11070.
[Plaimauer 2002] Plaimauer, B.; Zimmermann, K.; Volkel, D.; Antoine, G.; Kerschbaumer, R.; Jenab, P.; Furlan, M.; Gerritsen, H.; Lammle, B.; Schwarz, H.P.; Scheiflinger, F. Cloning, expression, and functional characterization of the von Willebrand factor-cleaving protease (ADAMTS13) (2002), Blood, 100, 3626-3632.
[Dong 2002] Dong, J.F.; Moake, J.L.; Nolasco, L.; Bernardo, A.; Arceneaux, W.; Shrimpton, C.N.; Schade, A.J.; McIntire, L.V.; Fujikawa, K.; Lopez, J.A. ADAMTS-13 rapidly cleaves newly secreted ultralarge von Willebrand factor multimers on the endothelial surface under flowing conditions (2002), Blood, 100, 4033-4039.
[Soejima 2003] Soejima, K.; Matsumoto, M.; Kokame, K.; Yagi, H.; Ishizashi, H.; Maeda, H.; Nozaki, C.; Miyata, T.; Fujimura, Y.; Nakagaki, T. ADAMTS-13 cysteine-rich/spacer domains are functionally essential for von Willebrand factor cleavage (2003), Blood, 102, 3232-3237.
[Bowen 2003] Bowen, D.J.; Collins, P.W. An amino acid polymorphism in von Willebrand factor correlates with increased susceptibility to proteolysis by ADAMTS13 (2003), Blood, 103, 941-947.
[Furlan 1996] Furlan, M.; Robles, R.; Lamie, B. Partial purification and characterization of a protease from human plasma cleaving von Willebrand factor to fragments produced by in vivo proteolysis (1996), Blood, 87, 4223-4234.
[Fujikawa 2001] Fujikawa, K.; Suzuki, H.; McMullen, B.; Chung, D. Purification of human von Willebrand factor-cleaving protease and its identification as a new member of the metalloproteinase family (2001), Blood, 98, 1662-1666.
[Majerus 2003] Majerus, E.M.; Zheng, X.; Tuley, E.A.; Sadler, J.E. Cleavage of the ADAMTS13 propeptide is not required for protease activity (2003), J. Biol. Chem., 278, 46643-46648.
[Kokame 2002] Kokame, K.; Matsumoto, M.; Soejima, K.; Yagi, H.; Ishizashi, H.; Funato, M.; Tamai, H.; Konno, M.; Kamide, K.; Kawano, Y.; Miyata, T.; Fujimura, Y. Mutations and common polymorphisms in ADAMTS13 gene responsible for von Willebrand factor-cleaving protease activity (2002), Proc. Natl. Acad. Sci. USA, 99, 11902-11907.
[Perutelli 2005b] Perutelli, P.; Amato, S.; Calevo, M.G.; Molinari, A.C. Von Willerbrand factor cleaving protease (ADAMTS-13) activity is stable in a set of plasma samples after prolonged storage at -80 Deg (2005), Thromb. Res., 116, 443-445.
[Soejima 2006] Soejima, K.; Nakamura, H.; Hirashima, M.; Morikawa, W.; Nozaki, C.; Nakagaki, T. Analysis on the molecular species and concentration of circulating ADAMTS13 in blood (2006), J. Biochem., 139, 147-154.
[De Cristofaro 2006] De Cristofaro, R.; Peyvandi, F.; Baronciani, L.; Palla, R.; Lavoretano, S.; Lombardi, R.; Di Stasio, E.; Federici, A.B.; Mannucci, P.M. Molecular mapping of the chloride-binding site in von Willebrand factor (VWF): energetics and conformational effects on the VWF/ADAMTS-13 interaction (2006), J. Biol. Chem., 281, 30400-30411.
[Turner 2006] Turner, N.; Nolasco, L.; Tao, Z.; Dong, J.F.; Moake, J. Human endothelial cells synthesize and release ADAMTS-13 (2006), J. Thromb. Haemost., 4, 1396-1404.
[Gao 2008] Gao, W.; Anderson, P.J.; Sadler, J.E. Extensive contacts between ADAMTS13 exosites and von Willebrand factor domain A2 contribute to substrate specificity (2008), Blood, 112, 1713-1719.
[Zhou 2009] Zhou, W.; Tsai, H.M. N-Glycans of ADAMTS13 modulate its secretion and von Willebrand factor cleaving activity (2009), Blood, 113, 929-935.
[Akiyama 2009a] Akiyama, M.; Takeda, S.; Kokame, K.; Takagi, J.; Miyata, T. Production, crystallization and preliminary crystallographic analysis of an exosite-containing fragment of human von Willebrand factor-cleaving proteinase ADAMTS13 (2009), Acta Crystallogr. Sect. F, 65, 739-742.
[de Mast 2009] de Mast, Q.; Groot, E.; Asih, P.B.; Syafruddin, D.; Oosting, M.; Sebastian, S.; Ferwerda, B.; Netea, M.G.; de Groot, P.G.; van der Ven, A.J.; Fijnheer, R. ADAMTS13 deficiency with elevated levels of ultra-large and active von Willebrand factor in P. falciparum and P. vivax malaria (2009), Am. J. Trop. Med. Hyg., 80, 492-498.
[Gardner 2009] Gardner, M.; Chion, C.; Groot, R.; Shah, A.; Crawley, J.; Lane, D. A functional calcium-binding site in the metalloprotease domain of ADAMTS13 (2009), Blood, 113, 1149-1157.
[Zheng 2009] Zheng, X. A team player: The disintegrin domain of ADAMTS13 (2009), Blood, 113, 5373-5374.
[de Groot 2009] de Groot, R.; Bardhan, A.; Ramroop, N.; Lane, D.A.; Crawley, J.T. Essential role of the disintegrin-like domain in ADAMTS13 function (2009), Blood, 113, 5609-5616.
[Raife 2009] Raife, T.J.; Cao, W.; Atkinson, B.S.; Bedell, B.; Montgomery, R.R.; Lentz, S.R.; Johnson, G.F.; Zheng, X.L. Leukocyte proteases cleave von Willebrand factor at or near the ADAMTS13 cleavage site (2009), Blood, 114, 1666-1674.
[Zanardelli 2009] Zanardelli, S.; Chion, A.C.; Groot, E.; Lenting, P.J.; McKinnon, T.A.; Laffan, M.A.; Tseng, M.; Lane, D.A. A novel binding site for ADAMTS13 constitutively exposed on the surface of globular VWF (2009), Blood, 114, 2819-2828.
[Feys 2009] Feys, H.B.; Pareyn, I.; Vancraenenbroeck, R.; De Maeyer, M.; Deckmyn, H.; Van Geet, C.; Vanhoorelbeke, K. Mutation of the H-bond acceptor S119 in the ADAMTS13 metalloprotease domain reduces secretion and substrate turnover in a patient with congenital thrombotic thrombocytopenic purpura (2009), Blood, 114, 4749-4752.
[Turner 2009] Turner, N.A.; Nolasco, L.; Ruggeri, Z.M.; Moake, J.L. Endothelial cell ADAMTS-13 and VWF: production, release, and VWF string cleavage (2009), Blood, 114, 5102-5111.
[Pos 2010] Pos, W.; Crawley, J.T.; Fijnheer, R.; Voorberg, J.; Lane, D.A.; Luken, B.M. An autoantibody epitope comprising residues R660, Y661, and Y665 in the ADAMTS13 spacer domain identifies a binding site for the A2 domain of VWF (2010), Blood, 115, 1640-1649.
[Jin 2010] Jin, S.Y.; Skipwith, C.G.; Zheng, X.L. Amino acid residues Arg(659), Arg(660), and Tyr(661) in the spacer domain of ADAMTS13 are critical for cleavage of von Willebrand factor (2010), Blood, 115, 2300-2310.
[McGrath 2010] McGrath, R.T.; McKinnon, T.A.; Byrne, B.; OKennedy, R.; Terraube, V.; McRae, E.; Preston, R.J.; Laffan, M.A.; ODonnell, J.S. Expression of terminal alpha2-6-linked sialic acid on von Willebrand factor specifically enhances proteolysis by ADAMTS13 (2010), Blood, 115, 2666-2673.
[Wu 2010] Wu, T.; Lin, J.; Cruz, M.A.; Dong, J.F.; Zhu, C. Force-induced cleavage of single VWFA1A2A3 tridomains by ADAMTS-13 (2010), Blood, 115, 370-378.
[Chen 2010] Chen, J.; Fu, X.; Wang, Y.; Ling, M.; McMullen, B.; Kulman, J.; Chung, D.W.; Lopez, J.A. Oxidative modification of von Willebrand factor by neutrophil oxidants inhibits its cleavage by ADAMTS13 (2010), Blood, 115, 706-712.
[Claus 2010] Claus, R.A.; Bockmeyer, C.L.; Sossdorf, M.; Loesche, W. The balance between von-Willebrand factor and its cleaving protease ADAMTS13: biomarker in systemic inflammation and development of organ failure? (2010), Curr. Mol. Med., 10, 236-248.
[Lancellotti 2010] Lancellotti, S.; De Filippis, V.; Pozzi, N.; Peyvandi, F.; Palla, R.; Rocca, B.; Rutella, S.; Pitocco, D.; Mannucci, P.M.; De Cristofaro, R. Formation of methionine sulfoxide by peroxynitrite at position 1606 of von Willebrand factor inhibits its cleavage by ADAMTS-13: a new prothrombotic mechanism in diseases associated with oxidative stress (2010), Free Radic. Biol. Med., 48, 446-456.
[Trionfini 2009] Trionfini, P.; Tomasoni, S.; Galbusera, M.; Motto, D.; Longaretti, L.; Corna, D.; Remuzzi, G.; Benigni, A. Adenoviral-mediated gene transfer restores plasma ADAMTS13 antigen and activity in ADAMTS13 knockout mice (2009), Gene Ther., 16, 1373-1379.
[Palla 2009] Palla, R.; Lavoretano, S.; Lombardi, R.; Garagiola, I.; Karimi, M.; Afrasiabi, A.; Ramzi, M.; De Cristofaro, R.; Peyvandi, F. The first deletion mutation in the TSP1-6 repeat domain of ADAMTS13 in a family with inherited thrombotic thrombocytopenic purpura (2009), Haematologica, 94, 289-293.
[Lotta 2010] Lotta, L.A.; Garagiola, I.; Palla, R.; Cairo, A.; Peyvandi, F. ADAMTS13 mutations and polymorphisms in congenital thrombotic thrombocytopenic purpura (2010), Hum. Mutat., 31, 11-19.
[Vomund 2009] Vomund, A.N.; Majerus, E.M. ADAMTS13 bound to endothelial cells exhibits enhanced cleavage of von Willebrand factor (2009), J. Biol. Chem., 284, 30925-30932.
[Varadi 2009] Varadi, K.; Rottensteiner, H.; Vejda, S.; Weber, A.; Muchitsch, E.M.; Turecek, P.L.; Ehrlich, H.J.; Scheiflinger, F.; Schwarz, H.P. Species-dependent variability of ADAMTS13-mediated proteolysis of human recombinant von Willebrand factor (2009), J. Thromb. Haemost., 7, 1134-1142.
[Niiya 2009] Niiya, M.; Endo, M.; Shang, D.; Zoltick, P.; Muvarak, N.; Cao, W.; Jin, S.; Skipwith, C.; Motto, D.; Flake, A.; Zheng, X. Correction of ADAMTS13 deficiency by in utero gene transfer of lentiviral vector encoding ADAMTS13 genes (2009), Mol. Ther., 17, 34-41.
[Manea 2010] Manea, M.; Tati, R.; Karlsson, J.; Békássy, Z.; Karpman, D. Biologically active ADAMTS13 is expressed in renal tubular epithelial cells (2010), Pediatr. Nephrol., 25, 87-96.
[Sauna 2009] Sauna, Z.E.; Okunji, C.; Hunt, R.C.; Gupta, T.; Allen, C.E.; Plum, E.; Blaisdell, A.; Grigoryan, V.; Geetha, S.; Fathke, R.; Soejima, K.; Kimchi-Sarfaty, C. Characterization of conformation-sensitive antibodies to ADAMTS13, the von Willebrand cleavage protease (2009), PLoS ONE, 4, e6506.
[Larkin 2009] Larkin, D.; de Laat, B.; Jenkins, P.V.; Bunn, J.; Craig, A.G.; Terraube, V.; Preston, R.J.; Donkor, C.; Grau, G.E.; van Mourik, J.A.; ODonnell, J.S. Severe Plasmodium falciparum malaria is associated with circulating ultra-large von Willebrand multimers and ADAMTS13 inhibition (2009), PLoS Pathog., 5, e1000349.
[Akiyama 2009b] Akiyama, M.; Takeda, S.; Kokame, K.; Takagi, J.; Miyata, T. Crystal structures of the noncatalytic domains of ADAMTS13 reveal multiple discontinuous exosites for von Willebrand factor (2009), Proc. Natl. Acad. Sci. USA, 106, 19274-19279.
[Schettert 2010] Schettert, I.T.; Pereira, A.C.; Lopes, N.H.; Hueb, W.A.; Krieger, J.E. Association between ADAMTS13 polymorphisms and risk of cardiovascular events in chronic coronary disease (2010), Thromb. Res., 125, 61-66.
[de Groot 2010] de Groot, R.; Lane, D.A.; Crawley, J.T. The ADAMTS13 metalloprotease domain: roles of subsites in enzyme activity and specificity (2010), Blood, 116, 3064-3072.
[Crawley 2011] Crawley, J.T.; de Groot, R.; Xiang, Y.; Luken, B.M.; Lane, D.A. Unraveling the scissile bond: how ADAMTS13 recognizes and cleaves von Willebrand factor (2011), Blood, 118, 3212-3221.
[Hiura 2010] Hiura, H.; Matsui, T.; Matsumoto, M.; Hori, Y.; Isonishi, A.; Kato, S.; Iwamoto, T.; Mori, T.; Fujimura, Y. Proteolytic fragmentation and sugar chains of plasma ADAMTS13 purified by a conformation-dependent monoclonal antibody (2010), J. Biochem., 148, 403-411.
[De Cock 2015] De Cock, E.; Hermans, C.; De Raeymaecker, J.; De Ceunynck, K.; De Maeyer, B.; Vandeputte, N.; Vandenbulcke, A.; Deckmyn, H.; Rottensteiner, H.; De Maeyer, M.; De Meyer, S.F.; Vanhoorelbeke, K. The novel ADAMTS13-p.D187H mutation impairs ADAMTS13 activity and secretion and contributes to thrombotic thrombocytopenic purpura in mice (2015), J. Thromb. Haemost., 13, 283-292.
[Desch 2015] Desch, K.C.; Kretz, C.; Yee, A.; Gildersleeve, R.; Metzger, K.; Agrawal, N.; Cheng, J.; Ginsburg, D. Probing ADAMTS13 substrate specificity using phage display (2015), PLoS ONE, 10, e0122931.
[South 2014] South, K.; Luken, B.M.; Crawley, J.T.; Phillips, R.; Thomas, M.; Collins, R.F.; Deforche, L.; Vanhoorelbeke, K.; Lane, D.A. Conformational activation of ADAMTS13 (2014), Proc. Natl. Acad. Sci. USA, 111, 18578-18583.
[Ling 2018] Ling, J.; Ma, Z.; Liu, L.; Yin, J.; Su, J.; Shen, F.; Xie, L.; Hu, S. Identification of a crucial tryptophan residue in ADAMTS13 required for its secretion and enzymatic activity (2018), Clin. Exp. Pharmacol. Physiol., 45, 1181-1186 .
[Garland 2017] Garland, K.S.; Reitsma, S.E.; Shirai, T.; Zilberman-Rudenko, J.; Tucker, E.I.; Gailani, D.; Gruber, A.; McCarty, O.J.T.; Puy, C. Removal of the C-terminal domains of ADAMTS13 by activated coagulation factor XI induces platelet adhesion on endothelial cells under flow conditions (2017), Front. Med., 4, 232 .
[South 2017] South, K.; Freitas, M.O.; Lane, D.A. A model for the conformational activation of the structurally quiescent metalloprotease ADAMTS13 by von Willebrand factor (2017), J. Biol. Chem., 292, 5760-5769 .
[Rottensteiner 2019] Rottensteiner, H.; Kaufmann, S.; Rathgeb, A.; Kink, B.; Plaimauer, B.; Matthiessen, P.; Hann, S.; Scheiflinger, F. Temperature-dependent irreversible conformational change of recombinant ADAMTS13 upon metal ion chelation (2019), J. Thromb. Haemost., 17, 995-1002 .
[Clark 2018] Clark, C.C.; Mebius, M.M.; de Maat, S.; Tielens, A.G.M.; de Groot, P.G.; Urbanus, R.T.; Fijnheer, R.; Hazenberg, B.P.C.; van Hellemond, J.J.; Maas, C. Truncation of ADAMTS13 by plasmin enhances its activity in plasma (2018), Thromb. Haemost., 118, 471-479 .